Organism: Staphylococcus aureus (strain Newman)

Sub-pathway: malonyl-CoA from acetyl-CoA
Step 1 of 1: Acetyl-coenzyme A carboxylase carboxyl transferase subunit alpha, gene accA (NWMN_1594), UniProt A6QHN4, EC 2.1.3.15
  N(6)-carboxybiotinyl-L-lysyl-[protein] + acetyl-CoA = N(6)-biotinyl-L-lysyl-[protein] + malonyl-CoA [RHEA:54728]
  Location: Cytoplasm
  Function: Component of the acetyl coenzyme A carboxylase (ACC) complex. First, biotin carboxylase catalyzes the carboxylation of biotin on its carrier protein (BCCP) and then the CO(2) group is transferred by the carboxyltransferase to acetyl-CoA to form malonyl-CoA.
  Evidence for the pathway: by sequence model
Step 1 of 1: Acetyl-coenzyme A carboxylase carboxyl transferase subunit beta, gene accD (NWMN_1595), UniProt A6QHN5, EC 2.1.3.15
  N(6)-carboxybiotinyl-L-lysyl-[protein] + acetyl-CoA = N(6)-biotinyl-L-lysyl-[protein] + malonyl-CoA [RHEA:54728]
  Cofactors: Zn(2+)
  Location: Cytoplasm
  Function: Component of the acetyl coenzyme A carboxylase (ACC) complex. Biotin carboxylase (BC) catalyzes the carboxylation of biotin on its carrier protein (BCCP) and then the CO(2) group is transferred by the transcarboxylase to acetyl-CoA to form malonyl-CoA.
  Evidence for the pathway: by sequence model

Pathway: malonyl-CoA biosynthesis (lipid metabolism) in Staphylococcus aureus (strain Newman).
